Organism: Corynebacterium glutamicum ATCC 13032
Source: Abasy Atlas

Activated targets (1):
- cg2966: strong evidence

Regulon: pheR regulon
Regulator gene: cg2965
